A lipid-related gene of Arabidopsis thaliana (LIPID MAPS Proteome Database).

EC Number: 3.1.1.-
Similarity: Belongs to the 'GDSL' lipolytic enzyme family. {ECO:0000305}.
Subcellular Location: Secreted {ECO:0000305}.
BioCyc pathways: triacylglycerol degradation
GO function: hydrolase activity, acting on ester bonds (IEA)
GO process: lipid catabolic process (IEA)
GO component: extracellular region (IEA)
Domains: Lipase, GDSL

This is AT4G26790, GDSL esterase/lipase (Arabidopsis thaliana).